PIGA: pathway-derived functional interactions
Reactome functional interaction network. Organism: Homo sapiens.

- PIGA is functionally linked, without direction, to [same complex] DPM2, PIGC, PIGH, PIGP, PIGQ, PIGY.